A compound

Properties
  Formula: C17H27NO7
  Exact mass: 357.1788
  Mol weight: 357.40

Classification
  Phytochemical compounds > Alkaloids > Alkaloids derived from ornithine > Pyrrolizidine alkaloids

This compound is Uplandicine.
KEGG compound C10412
Also called: 7-Acetyl-9-echimidinylretronecine

Cross-references
  CAS: 74202-10-1
  PubChem: 12598
  KNApSAcK: C00002126
  NIKKAJI: J585.936K
